calmidazolium
Homo sapiens, Comparative Toxicogenomics Database, MeSH C031938

Calmidazolium results in decreased phosphorylation of protein:
- RB1 (PMID 12901840)
- RBL2 (PMID 15708436)

Interactions in context:
- calmidazolium inhibits the reaction [Potassium results in increased expression of CYP11B2 mRNA] (PMID 12193581)
- calmidazolium affects the reaction [F2 protein results in increased secretion of Adenosine Triphosphate] (PMID 2030746)
- calmidazolium inhibits the reaction [IL1B protein results in increased expression of VCAM1 protein] (PMID 19281832)
- calmidazolium inhibits the reaction [Adenosine Triphosphate binds to and results in increased activity of P2RX7 protein] (PMID 31263019)
- calmidazolium inhibits the reaction [SLC5A6 protein results in increased transport of Biotin] (PMID 15561972)

Effects on cell and tissue processes:
- calmidazolium affects folic acid transport, in Retina, Cell Line, Tumor (PMID 18207340)
- [calmidazolium affects folic acid transport] which results in decreased uptake of Folic Acid, in Retina, Cell Line, Tumor (PMID 18207340)
